One subsystem of Published model iRS605_fixed, a genome-scale metabolic model of an organism that the file does not name: 54 reactions.
The model file names no subsystems; reactions are grouped by the subsystem or pathway that their identifiers have in BiGG, VMH, KEGG or MetaCyc, so a group may be only a fragment of its pathway.

1. adenylate kinase, EC 2.7.4.3
   AMP + ATP <=> 2 ADP  (cytosol)

2. adenosine kinase, EC 2.7.1.20, 2.7.1.74
   Adenosine + ATP => ADP + AMP + H+  (cytosol)

3. bis(5'-nucleosyl)-tetraphosphatase, EC 3.6.1.41
   P1,P4-Bis(5'-adenosyl) tetraphosphate + H2O => 2 ADP + 2 H+  (cytosol)

4. Ap5A hydrolase, EC 3.6.1.61
   P1,P5-Bis(5'-adenosyl) pentaphosphate + H2O => ADP + ATP + 2 H+  (cytosol)

5. cytidine deaminase, EC 3.5.4.5
   Cytidine + H2O + H+ => Ammonium + Uridine  (cytosol)

6. uridine kinase (ATP:Uridine), EC 2.7.1.213, 2.7.1.48
   ATP + Uridine => ADP + H+ + UMP  (cytosol)

7. 5'-nucleotidase (UMP), EC 3.1.3.5
   H2O + UMP => Phosphate + Uridine  (cytosol)

8. uridine kinase (GTP:Uridine), EC 2.7.1.48
   GTP + Uridine => GDP + H+ + UMP  (cytosol)

9. UMP kinase, EC 2.7.4.14, 2.7.4.22, 2.7.4.4
   ATP + UMP <=> ADP + UDP  (cytosol)

10. cytidine kinase (ATP), EC 2.7.1.213, 2.7.1.48
   ATP + Cytidine => ADP + CMP + H+  (cytosol)

11. cytidine kinase (GTP), EC 2.7.1.213, 2.7.1.48
   Cytidine + GTP => CMP + GDP + H+  (cytosol)

12. cytidylate kinase (CMP), EC 2.7.4.14, 2.7.4.25
   ATP + CMP <=> ADP + CDP  (cytosol)

13. nucleoside-diphosphate kinase (ATP:CDP), EC 2.7.4.6
   ATP + CDP <=> ADP + CTP  (cytosol)

14. ribonucleoside-diphosphate reductase (CDP), EC 1.17.4.1
   CDP + Reduced thioredoxin => dCDP + H2O + Oxidized thioredoxin  (cytosol)

15. cytidylate kinase (dCMP), EC 2.7.4.13, 2.7.4.14, 2.7.4.25
   ATP + dCMP <=> ADP + dCDP  (cytosol)

16. nucleoside-diphosphate kinase (ATP:dCDP), EC 2.7.4.6
   ATP + dCDP <=> ADP + dCTP  (cytosol)

17. dCTP deaminase, EC 3.5.4.13
   dCTP + H2O + H+ => dUTP + Ammonium  (cytosol)

18. dUTP diphosphatase, EC 3.6.1.-, 3.6.1.23, 3.6.1.9
   dUTP + H2O => dUMP + H+ + Diphosphate  (cytosol)

19. thymidylate synthase, EC 2.1.1.45
   dUMP + 5,10-Methylenetetrahydrofolate => 7,8-Dihydrofolate + dTMP  (cytosol)

20. dTMP kinase, EC 2.7.4.12, 2.7.4.13, 2.7.4.9
   ATP + dTMP <=> ADP + dTDP  (cytosol)

21. nucleoside-diphosphate kinase (ATP:dTDP), EC 2.7.4.6
   ATP + dTDP <=> ADP + dTTP  (cytosol)

22. 5'-nucleotidase (dTMP), EC 3.1.3.35, 3.1.3.5, 3.1.3.89
   dTMP + H2O => Phosphate + Thymidine  (cytosol)

23. thymidine kinase (ATP:thymidine), EC 2.7.1.145, 2.7.1.21
   ATP + Thymidine => ADP + dTMP + H+  (cytosol)

24. nucleoside-diphosphate kinase (ATP:dUDP), EC 2.7.4.6
   ATP + dUDP <=> ADP + dUTP  (cytosol)

25. deoxyadenylate kinase, EC 2.7.4.11, 2.7.4.13, 2.7.4.3
   ATP + dAMP <=> ADP + dADP  (cytosol)

26. nucleoside-diphosphate kinase (ATP:dADP), EC 2.7.4.6
   ATP + dADP <=> ADP + dATP  (cytosol)

27. deoxyuridine kinase (ATP:Deoxyuridine), EC 2.7.1.145, 2.7.1.21
   ATP + Deoxyuridine => ADP + dUMP + H+  (cytosol)

28. purine-nucleoside phosphatase (deoxyuridine), EC 2.4.2.1, 2.4.2.2, 2.4.2.3
   Deoxyuridine + Phosphate <=> 2-Deoxy-D-ribose 1-phosphate + Uracil  (cytosol)

29. purine-nucleoside phosphorylase (Deoxyadenosine), EC 2.4.2.1
   Deoxyadenosine + Phosphate <=> 2-Deoxy-D-ribose 1-phosphate + Adenine  (cytosol)

30. purine-nucleoside phosphorylase (Deoxyguanosine), EC 2.4.2.1, 2.4.2.4
   Deoxyguanosine + Phosphate <=> 2-Deoxy-D-ribose 1-phosphate + Guanine  (cytosol)

31. purine-nucleoside phosphorylase (Deoxyinosine), EC 2.4.2.1, 2.4.2.4
   Deoxyinosine + Phosphate <=> 2-Deoxy-D-ribose 1-phosphate + Hypoxanthine  (cytosol)

32. purine-nucleoside phosphorylase (Inosine), EC 2.4.2.1, 2.4.2.15
   Inosine + Phosphate <=> Hypoxanthine + alpha-D-Ribose 1-phosphate  (cytosol)

33. purine-nucleoside phosphorylase (Adenosine), EC 2.4.2.1
   Adenosine + Phosphate <=> Adenine + alpha-D-Ribose 1-phosphate  (cytosol)

34. adenine phosphoribosyltransferase, EC 2.4.2.7, 2.4.2.8
   Adenine + 5-Phospho-alpha-D-ribose 1-diphosphate => AMP + Diphosphate  (cytosol)

35. purine-nucleoside phosphorylase (Guanosine), EC 2.4.2.1, 2.4.2.15
   Guanosine + Phosphate <=> Guanine + alpha-D-Ribose 1-phosphate  (cytosol)

36. guanine phosphoribosyltransferase, EC 2.4.2.22, 2.4.2.7, 2.4.2.8
   Guanine + 5-Phospho-alpha-D-ribose 1-diphosphate => GMP + Diphosphate  (cytosol)

37. guanylate kinase (GMP:ATP), EC 2.7.4.8
   ATP + GMP <=> ADP + GDP  (cytosol)

38. purine-nucleoside phosphorylase (Xanthosine), EC 2.4.2.-, 2.4.2.1
   Phosphate + Xanthosine <=> alpha-D-Ribose 1-phosphate + Xanthine  (cytosol)

39. uracil phosphoribosyltransferase, EC 2.4.2.9
   5-Phospho-alpha-D-ribose 1-diphosphate + Uracil => Diphosphate + UMP  (cytosol)

40. Gp4G hydrolase
   P1,P4-Bis(5'-guanosyl) tetraphosphate + H2O => 2 GDP + 2 H+  (cytosol)

41. nucleoside-diphosphate kinase (ATP:GDP), EC 2.7.4.6
   ATP + GDP <=> ADP + GTP  (cytosol)

42. nucleoside-diphosphate kinase (ATP:UDP), EC 2.7.4.6
   ATP + UDP <=> ADP + UTP  (cytosol)

43. ribonucleoside-triphosphate reductase (UTP), EC 1.17.4.2
   Reduced thioredoxin + UTP => dUTP + H2O + Oxidized thioredoxin  (cytosol)

44. nicotinate-nucleotide adenylyltransferase, EC 2.7.7.1, 2.7.7.18
   ATP + H+ + Nicotinate D-ribonucleotide <=> Deamino-NAD+ + Diphosphate  (cytosol)

45. 5'-nucleotidase (IMP), EC 3.1.3.5, 3.1.3.99
   H2O + IMP => Inosine + Phosphate  (cytosol)

46. 5'-nucleotidase (dAMP), EC 3.1.3.5, 3.1.3.89
   dAMP + H2O => Deoxyadenosine + Phosphate  (cytosol)

47. Nucleoside triphosphate pyrophosphorylase (gtp), EC 3.6.1.-, 3.6.1.8, 3.6.1.9
   GTP + H2O => GMP + H+ + Diphosphate  (cytosol)

48. ribonucleoside-diphosphate reductase (ADP), EC 1.17.4.1
   ADP + Reduced thioredoxin => dADP + H2O + Oxidized thioredoxin  (cytosol)

49. ribonucleoside-diphosphate reductase (GDP), EC 1.17.4.1
   GDP + Reduced thioredoxin => dGDP + H2O + Oxidized thioredoxin  (cytosol)

50. deoxyguanylate kinase (dGMP:ATP), EC 2.7.4.12, 2.7.4.13, 2.7.4.8
   ATP + dGMP <=> ADP + dGDP  (cytosol)

51. nucleoside-diphosphate kinase (ATP:dGDP), EC 2.7.4.6
   ATP + dGDP <=> ADP + dGTP  (cytosol)

52. Nucleoside triphosphate pyrophosphorylase (dgtp), EC 3.6.1.-, 3.6.1.19, 3.6.1.9
   dGTP + H2O => dGMP + H+ + Diphosphate  (cytosol)

53. 5'-nucleotidase (dGMP), EC 3.1.3.5, 3.1.3.89
   dGMP + H2O => Deoxyguanosine + Phosphate  (cytosol)

54. ribonucleoside-diphosphate reductase (UDP), EC 1.17.4.1
   Reduced thioredoxin + UDP => dUDP + H2O + Oxidized thioredoxin  (cytosol)

Subsystem: Nucleotide Salvage Pathway